Acetylthiocholine
Phlebotomus papatasi, Comparative Toxicogenomics Database, MeSH D000122

Interactions in context:
- ACHE protein affects the metabolism of Acetylthiocholine (PMID 23379291)
